Pathway figure: Metabolic pathway of orally ingested curcumin
Paper: Analysis of different innovative formulations of curcumin for improved relative oral bioavailability in human subjects. Martin Purpura, et al. Eur J Nutr. 2018;57(3):929-938. PMC5861163, F2

Caption: Metabolic pathway of orally ingested curcumin. Curcumin and its reduced metabolites dihydrocurcumin and tetrahydrocurcumin are conjugated with glucuronide and/or sulfate, resulting in curcumin glucuronoside, dihydocurcumin glucuronoside, tetrahydrocurcumin glucuronoside, or corresponding monosulfate and mixed sulfate/glucuronosides
